One subsystem of OptFlux repository model iFap484, a genome-scale metabolic model of Faecalibacterium prausnitzii: 1 reaction and 2 genes.

1. uracil transport in via proton symport (periplasm)
   H+ [extraorganism] + Uracil_C4H4N2O2 [extraorganism] → H+ [cytosol] + Uracil_C4H4N2O2 [cytosol]
   Genes: FAEPRAA2165_01640 and FAEPRAA2165_01586 Closed in the default model.

Subsystem: uracil